EC 2.6.1.13: ornithine aminotransferase (BRENDA) (part 1 of 5)
Reaction: L-ornithine + a 2-oxo carboxylate = L-glutamate 5-semialdehyde + an L-amino acid
Class: Transferases > Transferring nitrogenous groups > Transaminases
Synonyms: aminotransferase, ornithine-keto acid, delta OAT, delta-OAT, L-ornithine 5-aminotransferase, L-ornithine aminotransferase, L-ornithine:2-oxoacid aminotransferase, L-ornithine:alpha-ketoglutarate delta-aminotransferase, OAT, Orn-AT, ornithine 5-aminotransferase, ornithine amino transferase, ornithine aminotransferase, ornithine delta-amino transferase, ornithine delta-aminotransferase, ornithine delta-transaminase, ornithine transaminase, ornithine-2-oxoacid aminotransferase, ornithine-alpha-ketoglutarate aminotransferase, ornithine-delta-aminotransferase, ornithine-keto acid aminotransferase, ornithine-keto acid transaminase, ornithine-ketoglutarate aminotransferase, ornithine-oxo acid aminotransferase, ornithine-oxo-acid transaminase, ornithine:alpha-oxoglutarate transaminase, PsOAT, RocD
BRENDA pathways: arginine metabolism; proline metabolism
KEGG pathways: Arginine and proline metabolism; Biosynthesis of secondary metabolites
MetaCyc pathways: L-Ndelta-acetylornithine biosynthesis; L-arginine biosynthesis II (acetyl cycle); L-arginine biosynthesis III (via N-acetyl-L-citrulline); L-arginine degradation I (arginase pathway); L-arginine degradation VI (arginase 2 pathway); L-arginine degradation XIII (reductive Stickland reaction); L-citrulline biosynthesis; L-ornithine biosynthesis I; L-ornithine biosynthesis II; L-proline biosynthesis III (from L-ornithine)

Protein:
- Rattus norvegicus, Nippostrongylus brasiliensis, Bos taurus, Gallus gallus, Clavibacter michiganensis subsp. sepedonicus, Fasciola hepatica, Schistosoma mansoni, Aspergillus nidulans, Lysinibacillus sphaericus, Mus musculus, Homo sapiens, Erwinia aroidea, Staphylococcus aureus, Neurospora crassa, Sus scrofa, Brassica juncea, Arabidopsis thaliana, Xenopus sp., Acetoanaerobium sticklandii, Cucurbita pepo, Nicotiana plumbaginifolia, Oryza sativa, Pisum sativum, Anacardium occidentale, Nicotiana benthamiana, Mycobacterium tuberculosis, Mycobacterium tuberculosis H37Rv, Corynebacterium glutamicum, Corynebacterium glutamicum 1006 [Strecker 1965, Peraino 1969, Sharma 1988, Park 1985, Kim 1985, Shiono 1981, Yasuda 1980a, Goldberg 1980, Goldberg 1979, Peraino 1972, Stevens 1973, Yasuda 1979, Yasuda 1980b, Daune 1988, Matsuzawa 1974, Marcovic-Housley 1987, Boernke 1981, Matsuzawa 1982, Williams 1982, Yasuda 1981, Ohura 1982, Kalita 1976, Burcham 1988, Kito 1978, Cooper 1985]
- further papers [Dekaney 2001, Lim 1998, Madan 2000, Roosens 2002, Roosens 1998, Roschinger 2000, Seiler 2000, Shah 1997, Shen 1998, Wang 2007, Funck 2008, Ventura 2009, Dekaney 2008, Ravikumar 2008, Ravi Kumar 2009, Fonknechten 2009, Stranska 2008, Ventura 2010, Stranska 2010, da Rocha 2012, Senthil-Kumar 2012, Hampel 2015, Hao 2016]
- 3D7; Plasmodium falciparum [Gafan 2001]
- IFO3525; Lysinibacillus sphaericus, Lysinibacillus sphaericus IFO3525 [Yasuda 1981]
- OF-1 Swiss mouse; Mus musculus [Levillain 2000]
- Wistar; Rattus norvegicus, Rattus norvegicus Wistar [Matsuzawa 1982]
- YM-2; Bacillus sp. (in: Bacteria), Bacillus sp. (in: Bacteria) YM-2 [Jhee 1995]
- expression in Oryza sativa; Arabidopsis thaliana [Wu 2005]
- gramicidin S-producing; Brevibacillus brevis [Kanda 1991]
- hereditary enzyme deficiency; Homo sapiens [Seiler 2000]
- hookworm parasite; Ancylostoma ceylanicum [Sharma 1988]
- i.e. Modiolus demissus; Geukensia demissa [Ginguay 2017]
- patient with gyrate atrophy of the choroid and retina; Homo sapiens [Ohkubo 2005]
- patients with hyperonithinemia; Homo sapiens [Heinanen 1998, Roschinger 2000]
- radish; Raphanus sativus [Hervieu 1993]
- rice, cv. Taichung Native 1; Oryza sativa [Yang 1999]
- squash; Cucurbita pepo [Lu 1975]
- tobacco hornworm; Manduca sexta [Rosenthal 1990]
- DELTA-OAT (Q9FNK4); Arabidopsis thaliana [Stranska 2008]
- dOAT (Q1RPP3); Pinus sylvestris [Canas 2008]
- LOC115184049 (A0A674DA32); Salmo trutta [Ginguay 2017]
- LOC123104911 (A0A3B6KM96), LOC123113202 (A0A3B6LSQ4), LOC123122724 (A0A3B6MXE9); Triticum aestivum [Anwar 2020]
- OAT (A0A5F9CII4); Oryctolagus cuniculus [Ginguay 2017]
- OAT (B1A0U3); Pisum sativum [Stranska 2008, Ginguay 2017]
- OAT (P04181); Homo sapiens [Storici 1999, Markova 2005, Juncosa 2013, Ginguay 2017, Montioli 2019, Zhu 2020, Liu 2019, Montioli 2017]
- Oat (P04182); Rattus norvegicus [Levillain 2004, da Silva 2013, Ginguay 2017]
- Oat (P29758); Mus musculus [Levillain 2007, Ginguay 2017]
- Oat (P29758) (female and castrated male animals); Mus musculus [Levillain 2005]
- oat (Q2Z0F8); Agaricus bisporus [Wagemaker 2007]
- OAT (Q3ZCF5); Bos taurus [Ginguay 2017]
- OAT (Q6LFH8); Plasmodium falciparum [Jortzik 2010, Ginguay 2017]
- OAT (Q98TS5); Xenopus laevis [Peng 2015]
- P31893; Vigna aconitifolia [Sekhar 2007, Stranska 2008, Ginguay 2017]
- S8EY38; Toxoplasma gondii, Toxoplasma gondii ATCC 50611, Toxoplasma gondii ME49 [Astegno 2017]

Reaction and mechanism:
- L-ornithine + a 2-oxo carboxylate = L-glutamate 5-semialdehyde + an L-amino acid (mechanism); Bacillus sp. (in: Bacteria), Homo sapiens [Jhee 1995, Seiler 2000]
- L-ornithine + a 2-oxo carboxylate = L-glutamate 5-semialdehyde + an L-amino acid (mechanism of the L-ornithine transamination catalysed by ornithine aminotransferase (OAT) and reaction intermediate forms, detailed overview. Like every PLP-dependent transaminases, OAT operates via a ping-pong mechanism, in which two half-reactions complete a full transamination cycle. In the first half-transamination reaction, L-ornithine reacts with the PLP form of the enzyme (OAT-PLP) to yield L-glutamate 5-semialdehyde and the pyridoxamine 5'-phosphate form of the enzyme (OAT-PMP). In the second half transamination, 2-oxoglutarate reacts with OAT-PMP to reform OAT-PLP and L-glutamate); Homo sapiens [Montioli 2019]
- L-ornithine + a 2-oxo carboxylate = L-glutamate 5-semialdehyde + an L-amino acid (reaction mechanism and kinetics, overview); Toxoplasma gondii [Astegno 2017]
- L-ornithine + a 2-oxo carboxylate = L-glutamate 5-semialdehyde + an L-amino acid (the enzyme performs a OAT-like PLP-dependent transaminase ping-pong mechanism, two half-reactions completing a full transamination cycle. Like other transaminases, ornithine delta-aminotransferase (OAT) in the absence of substrates forms an internal aldimine with the PLP cofactor covalently bound on a lysine residue through a Schiff base. In the first half-reaction, ornithine forms an external aldimine with PLP, no longer covalently bound to the enzyme, but retained in the active site through non-covalent interactions. Enzyme OAT thus acts as an omega-transaminase in the first half-reaction, and as an alpha-transaminase in the second half-reaction: although the alpha-amino group is more reactive then the distal one, in the first half-reaction OAT transaminates the distal OAT amino group); Homo sapiens [Ginguay 2017]
- L-ornithine + a 2-oxo carboxylate = L-glutamate 5-semialdehyde + an L-amino acid (the enzyme performs a OAT-like PLP-dependent transaminase ping-pong mechanism, two half-reactions completing a full transamination cycle. Like other transaminases, ornithine delta-aminotransferase in the absence of substrates forms an internal aldimine with the PLP cofactor covalently bound on a lysine residue through a Schiff base. In the first half-reaction, ornithine forms an external aldimine with PLP, no longer covalently bound to the enzyme, but retained in the active site through non-covalent interactions. Enzyme OAT thus acts as an omega-transaminase in the first half-reaction, and as an alpha-transaminase in the second half-reaction: although the alpha-amino group is more reactive then the distal one, in the first half-reaction OAT transaminates the distal OAT amino group); Pisum sativum, Vigna aconitifolia, Geukensia demissa, Mus musculus, Rattus norvegicus, Plasmodium falciparum, Bos taurus, Oryctolagus cuniculus, Salmo trutta [Ginguay 2017]

Natural substrates and products:
- ornithine aminotransferase feeds pyrroline-5-carboxylate exclusively into the catabolic branch of proline metabolism, which yields glutamate as an end product. Proline biosynthesis occurs predominantly or exclusively via the glutamate pathway in Arabidopsis thaliana and does not depend on glutamate produced by arginine and ornithine catabolism; Arabidopsis thaliana [Funck 2008]
- the enzyme from Toxoplasma gondii does not show a specific ornithine aminotransferase activity like its human homologue, but exhibits both N-acetylornithine and gamma-aminobutyric acid (GABA) transaminase activity (EC 2.6.1.19) in vitro, suggesting a role in both arginine and GABA metabolism in vivo; Toxoplasma gondii, Toxoplasma gondii ATCC 50611, Toxoplasma gondii ME49 [Astegno 2017]
- L-ornithine + 2-oxoglutarate -> DELTA1-pyrroline-5-carboxylate + L-glutamate; Lysinibacillus sphaericus, Lysinibacillus sphaericus IFO3525, Rattus norvegicus, Homo sapiens, Cucurbita pepo, Oryza sativa, Nicotiana plumbaginifolia, Pisum sativum, Arabidopsis thaliana, Vigna aconitifolia [Yasuda 1981, Seiler 2000, Ravi Kumar 2009, Stranska 2008]
- L-ornithine + 2-oxoglutarate -> DELTA1-pyrroline-5-carboxylate + L-glutamate (metabolism of proline to ornithine); Rattus norvegicus [Strecker 1965]
- L-ornithine + 2-oxoglutarate -> DELTA1-pyrroline-5-carboxylate + L-glutamate (ornithine pathway); Oryza sativa [Yang 1999]
- L-ornithine + 2-oxoglutarate -> DELTA1-pyrroline-5-carboxylate + L-glutamate (urea cycle); Homo sapiens [Seiler 2000]
- L-ornithine + 2-oxoglutarate <=> DELTA1-pyrroline-5-carboxylate + L-glutamate; Acetoanaerobium sticklandii [Fonknechten 2009]
- L-ornithine + 2-oxoglutarate <=> L-glutamate 5-semialdehyde + L-glutamate; Corynebacterium glutamicum, Corynebacterium glutamicum 1006, Toxoplasma gondii, Toxoplasma gondii ATCC 50611, Toxoplasma gondii ME49, Pisum sativum, Vigna aconitifolia, Geukensia demissa, Homo sapiens, Mus musculus, Rattus norvegicus, Plasmodium falciparum, Bos taurus, Oryctolagus cuniculus, Salmo trutta [Hao 2016, Astegno 2017, Ginguay 2017, Montioli 2019, Zhu 2020, Liu 2019, Montioli 2017]
- L-ornithine + a 2-oxo carboxylate <=> L-glutamate 5-semialdehyde + an L-amino acid; Triticum aestivum [Anwar 2020]

Substrates and products:
- glutamic-gamma-semialdehyde (GSA) product of this reaction undergoes spontaneous cyclization forming DELTA1-pyrroline-5-carboxylate (P5C). NMR analysis of P5C and of 1-pyrroline-2-carboxylate (P2C), generated by alpha-transamination of L-ornithine. Substrate molecular docking study and interaction analysis, NMR analysis, overview; Homo sapiens [Montioli 2019]
- inactive as amino group acceptor: 2-oxobutanoate; Rattus norvegicus, Lysinibacillus sphaericus [Strecker 1965, Yasuda 1979]
- inactive as amino group acceptor: 2-oxohexanoate; Rattus norvegicus, Lysinibacillus sphaericus [Strecker 1965, Yasuda 1979]
- inactive as amino group acceptor: 2-oxoisohexanoate; Rattus norvegicus, Lysinibacillus sphaericus [Strecker 1965, Yasuda 1979]
- inactive as amino group acceptor: 2-oxoisopentanoate; Rattus norvegicus, Lysinibacillus sphaericus [Strecker 1965, Yasuda 1979]
- inactive as amino group acceptor: 2-oxopentanoate; Rattus norvegicus, Lysinibacillus sphaericus [Strecker 1965, Yasuda 1979]
- inactive as amino group acceptor: 3-phenylpyruvate; Lysinibacillus sphaericus [Yasuda 1979]
- inactive as amino group acceptor: oxaloacetate; Rattus norvegicus [Strecker 1965]
- inactive as amino group donor: 4-aminobutanoate; Aspergillus nidulans [Stevens 1973]
- inactive as amino group donor: D-lysine; Lysinibacillus sphaericus [Yasuda 1979]
- inactive as amino group donor: D-ornithine; Aspergillus nidulans, Lysinibacillus sphaericus [Stevens 1973, Yasuda 1979]
- inactive as amino group donor: L-2-aminobutanoate; Lysinibacillus sphaericus [Yasuda 1979]
- inactive as amino group donor: L-alanine; Lysinibacillus sphaericus [Yasuda 1979]
- inactive as amino group donor: L-arginine; Aspergillus nidulans, Lysinibacillus sphaericus [Stevens 1973, Yasuda 1979]
- inactive as amino group donor: L-aspartate; Lysinibacillus sphaericus [Yasuda 1979]
- inactive as amino group donor: L-citrulline; Lysinibacillus sphaericus [Yasuda 1979]
- inactive as amino group donor: L-leucine; Lysinibacillus sphaericus [Yasuda 1979]
- inactive as amino group donor: L-lysine; Aspergillus nidulans, Lysinibacillus sphaericus [Stevens 1973, Yasuda 1979]
- inactive as amino group donor: L-valine; Lysinibacillus sphaericus [Yasuda 1979]
- inactive as amino group donor: beta-alanine; Lysinibacillus sphaericus [Yasuda 1979]
- inactive as amino group donor: butylamine; Lysinibacillus sphaericus [Yasuda 1979]
- inactive as amino group donor: cadaverine; Lysinibacillus sphaericus [Yasuda 1979]
- inactive as amino group donor: glycine; Lysinibacillus sphaericus [Yasuda 1979]
- inactive as amino group donor: putrescine; Aspergillus nidulans, Lysinibacillus sphaericus [Stevens 1973, Yasuda 1979]
- inactive as amino group donor: taurine; Lysinibacillus sphaericus [Yasuda 1979]
- specific for 2-oxoglutarate; Cucurbita pepo, Lysinibacillus sphaericus, Lysinibacillus sphaericus IFO3525 [Lu 1975, Yasuda 1981]
- specific for ornithine; Rattus norvegicus, Aspergillus nidulans, Lysinibacillus sphaericus, Lysinibacillus sphaericus IFO3525 [Strecker 1965, Stevens 1973, Yasuda 1981]
- spontaneous cyclization of glutamate 5-semialdehyde (GSA) to form (S)-DELTA1-pyrroline-5-carboxylate (P5C), the aldehyde can spontaneously react to give a hydrated form of GSA, making the reaction almost irreversible in vitro; Pisum sativum, Vigna aconitifolia, Geukensia demissa, Homo sapiens, Mus musculus, Rattus norvegicus, Plasmodium falciparum, Bos taurus, Oryctolagus cuniculus, Salmo trutta [Ginguay 2017]
- the external aldimine hydrolysis is rate-limiting, and not its formation. The enzyme TgOAT also shows lyase activity with beta-chloro-L-alanine (BCA) performin g a beta-elimination reaction; Toxoplasma gondii, Toxoplasma gondii ATCC 50611, Toxoplasma gondii ME49 [Astegno 2017]
- acetylornithine + 2-oxoglutarate <=> ? + L-glutamate; Toxoplasma gondii, Toxoplasma gondii ATCC 50611, Toxoplasma gondii ME49 [Astegno 2017]
- beta-lysine + 2-oxoglutarate -> glutamate + 3-amino-7-oxooctanoic acid (weak); Lysinibacillus sphaericus, Lysinibacillus sphaericus IFO3525 [Yasuda 1979, Yasuda 1981]
- D-ornithine + 2-oxoglutarate -> glutamate + DELTA1-pyrroline-5-carboxylate (6% the rate of L-ornithine); Bacillus sp. (in: Bacteria), Bacillus sp. (in: Bacteria) YM-2 [Jhee 1995]
- D-ornithine + 2-oxoglutarate <=> D-glutamate 5-semialdehyde + L-glutamate; Toxoplasma gondii, Toxoplasma gondii ATCC 50611, Toxoplasma gondii ME49 [Astegno 2017]
- L-lysine + 2-oxoglutarate -> glutamate + 2-amino-7-oxooctanoic acid (weak); Lysinibacillus sphaericus [Yasuda 1981]
- L-ornithine + 2-oxoglutarate -> DELTA1-pyrroline-5-carboxylate + glutamate; Plasmodium falciparum, Homo sapiens [Jortzik 2010, Juncosa 2013]
- L-ornithine + 2-oxoglutarate -> DELTA1-pyrroline-5-carboxylate + L-glutamate; Rattus norvegicus, Brevibacillus brevis, Nippostrongylus brasiliensis, Ancylostoma ceylanicum, Bos taurus, Gallus gallus, Clavibacter michiganensis subsp. sepedonicus, Schistosoma mansoni, Fasciola hepatica, Cucurbita pepo, Aspergillus nidulans, Lysinibacillus sphaericus, Raphanus sativus, Mus musculus, Homo sapiens, Rattus norvegicus Wistar, Staphylococcus aureus, Erwinia aroidea, Sus scrofa, Plasmodium falciparum, Arabidopsis thaliana, Oryza sativa, Xenopus sp., Pisum sativum [Peraino 1969, Kanda 1991, Sharma 1988, Park 1985, Kim 1985, Shiono 1981, Yasuda 1980a, Goldberg 1980, Goldberg 1979, Lu 1975, Stevens 1973, Yasuda 1979, Yasuda 1980b, Hervieu 1993, Daune 1988, Marcovic-Housley 1987, Boernke 1981, Matsuzawa 1982, Yasuda 1981, Ohura 1982, Kalita 1976, Burcham 1988, Kito 1978, Dekaney 2001, Gafan 2001]
- L-ornithine + 2-oxoglutarate -> DELTA1-pyrroline-5-carboxylate + L-glutamate; further papers [Roosens 2002, Roosens 1998, Roschinger 2000, Yang 1999, Levillain 2007, Wang 2007, Stranska 2010]
- L-ornithine + 2-oxoglutarate -> DELTA1-pyrroline-5-carboxylate + L-glutamate (D-ornithine is not accepted as substrate; product: equilibrium constant: 71); Rattus norvegicus [Strecker 1965]
- L-ornithine + 2-oxoglutarate -> DELTA1-pyrroline-5-carboxylate + L-glutamate (exchanges the pro-S hydrogen on the delta-carbon atom of ornithine exclusively, also transfers the alpha amino group of glutamate, kinetics of the half reactions between the enzyme and both amino acids); Rattus norvegicus [Williams 1982]
- L-ornithine + 2-oxoglutarate -> DELTA1-pyrroline-5-carboxylate + L-glutamate (product: DL-pyrroline-5-carboxylate); Manduca sexta [Rosenthal 1990]
- L-ornithine + 2-oxoglutarate -> DELTA1-pyrroline-5-carboxylate + L-glutamate (product: glutamate-gamma semialdehyde spontaneously cyclizes to form DELTA1-pyrroline-5-carboxylate); Rattus norvegicus, Lysinibacillus sphaericus, Lysinibacillus sphaericus IFO3525, Neurospora crassa, Bacillus sp. (in: Bacteria), Bacillus sp. (in: Bacteria) YM-2, Homo sapiens [Peraino 1972, Yasuda 1981, Cooper 1985, Jhee 1995, Seiler 2000]
- L-ornithine + 2-oxoglutarate -> glutamate + DELTA1-pyrroline-5-carboxylate; Mus musculus, Homo sapiens [Ventura 2009]
- L-ornithine + 2-oxoglutarate -> L-glutamate + DELTA1-pyrroline-5-carboxylate; Vigna aconitifolia, Pinus sylvestris [Sekhar 2007, Canas 2008]
- L-ornithine + 2-oxoglutarate <=> DELTA1-pyrroline-5-carboxylate + L-glutamate; Homo sapiens [Markova 2005]
- L-ornithine + 2-oxoglutarate <=> DELTA1-pyrroline-5-carboxylate + L-glutamate (product: DL-pyrroline-5-carboxylate); Rattus norvegicus [Matsuzawa 1974]
- L-ornithine + 2-oxoglutarate <=> L-glutamate 5-semialdehyde + L-glutamate (the forward reaction is favoured); Pisum sativum, Vigna aconitifolia, Geukensia demissa, Homo sapiens, Mus musculus, Rattus norvegicus, Plasmodium falciparum, Bos taurus, Oryctolagus cuniculus, Salmo trutta [Ginguay 2017]
- L-ornithine + glyoxylate -> DELTA1-pyrroline-5-carboxylate + glycine; Rattus norvegicus, Gallus gallus [Strecker 1965, Kim 1985, Cooper 1985]
- L-ornithine + glyoxylate -> DELTA1-pyrroline-5-carboxylate + glycine (weak); Lysinibacillus sphaericus, Bacillus sp. (in: Bacteria), Bacillus sp. (in: Bacteria) YM-2 [Yasuda 1979, Jhee 1995]
- L-ornithine + pyruvate -> DELTA1-pyrroline-5-carboxylate + L-alanine; Rattus norvegicus, Gallus gallus, Bacillus sp. (in: Bacteria), Bacillus sp. (in: Bacteria) YM-2 [Strecker 1965, Kim 1985, Cooper 1985, Jhee 1995]
- L-ornithine + pyruvate -> DELTA1-pyrroline-5-carboxylate + L-alanine (considerably less effective than 2-oxoglutarate); Schistosoma mansoni [Goldberg 1979]
- L-ornithine + pyruvate -> DELTA1-pyrroline-5-carboxylate + L-alanine (weak); Lysinibacillus sphaericus [Yasuda 1979]
- N-acetylornithine + 2-oxoglutarate -> glutamate + N-acetyl-glutamate-gammasemialdehyde; Plasmodium falciparum [Gafan 2001]
- ornithine + oxaloacetate -> DELTA1-pyrroline-5-carboxylate + L-aspartate; Gallus gallus, Schistosoma mansoni, Aspergillus nidulans [Kim 1985, Goldberg 1979, Stevens 1973]
- ornithine + oxaloacetate -> DELTA1-pyrroline-5-carboxylate + L-aspartate (weak); Lysinibacillus sphaericus, Bacillus sp. (in: Bacteria), Bacillus sp. (in: Bacteria) YM-2 [Yasuda 1979, Jhee 1995]

References:
[Strecker 1965] Strecker, H.J. Purification and properties of rat liver ornithine DELTA-transaminase (1965), J. Biol. Chem., 240, 1225-1230.
[Peraino 1969] Peraino, C.; Bunville, L.G.; Tahmisian, T.N. Chemical, physical, and morphological properties of ornithine aminotransferase from rat liver (1969), J. Biol. Chem., 244, 2241-2249.
[Kanda 1991] Kanda, M.; Hori, K.; Kurotsu, T.; Saito, Y. Purification and properties of ornithine and N-acetylornithine aminotransferases from gramicidin S-producing Bacillus brevis (1991), Enzymes Depend. Pyridoxal Phosphate Other Carbonyl Compd. Cofactors, Proc. Int. Symp. Vitamin B6 Carbonyl Catal. , Meeting Date 1990 (Fukui, T. , ed. ), Pergamon, Oxford, 8, 241-243.
[Sharma 1988] Sharma, V.; Katiyar, J.C.; Ghatak, S.; Shukla, O.P. Ornithine aminotransferase of hookworm parasites (1988), Indian J. Parasitol., 12, 237-242.
[Park 1985] Park, K.S. Characterization of bovine liver ornithine aminotransferase (1985), Han'guk Saenghwa Hak Hoe Chi, 18, 351-360.
[Kim 1985] Kim, G.S.; Park, J.O.; Park, K.S. Studies on the ornithine aminotransferase from chicken liver (1985), Han'guk Saenghwa Hak Hoe Chi, 18, 109-115.
[Shiono 1981] Shiono, T.; Hayasaka, S.; Mizuno, K. Partial purification and certain properties of ornithine ketoacid aminotransferases in the ciliary body and iris and the retinal pigment epithelium of the bovine eye (1981), Exp. Eye Res., 32, 475-490.
[Yasuda 1980a] Yasuda, M.; Toyama, S.; Yonaha, K.; Soda, K. Purification and crystallization of L-ornithine:ALPHA-ketoglutarate DELTA-aminotransferase from Corynebacterium sepedonicum (1980), Bull. Inst. Chem. Res., 58, 366-370.
[Goldberg 1980] Goldberg, M.; Flescher, E.; Gold, D.; Lengy, J. Ornithine-DELTA-transaminase from the liver fluke, Fasciola hepatica and the blood fluke, Schistosoma mansoni: a comparative study (1980), Comp. Biochem. Physiol. B, 65, 605-613.
[Goldberg 1979] Goldberg, M.; Flescher, E.; Lengy, J. Schistosoma mansoni: partial purification and properties of ornithine-delta-transaminase (1979), Exp. Parasitol., 47, 333-341.
[Lu 1975] Lu, T.S.; Mazelis, M. L-ornithine 2-oxoacid aminotransferase from squash (Curcubita pepo) cotyledons. Purification and properties (1975), Plant Physiol., 55, 502-506.
[Peraino 1972] Peraino, C. Functional properties of ornithine-ketoacid aminotransferase from rat liver (1972), Biochim. Biophys. Acta, 289, 117-127.
[Stevens 1973] Stevens, L.; Heaton, A. Induction, partial purification and properties of ornithine transaminase from Aspergillus nidulans (1973), Biochem. Soc. Trans., 1, 749-751.
[Yasuda 1979] Yasuda, M.; Misono, H.; Soda, K.; Yonaha, K.; Toyama, S. Purification and crystallization of L-ornithine:alpha-ketoglutarate delta-aminotransferase from Bacillus sphaericus (1979), FEBS Lett., 105, 209-212.
[Yasuda 1980b] Yasuda, M.; Toyama, S.; Rando, R.R.; Esaki, N.; Tanizawa, K.; Soda, K. Irreversible inactivation of L-ornithine: ALPHA-ketoglutarate DELTA-aminotransferase by gabaculine (1980), Agric. Biol. Chem., 44, 3005-3006.
[Hervieu 1993] Hervieu, F.; Le Dily, F.; Le Saos, J.; Billard, J.P.; Huault, C. Inhibition of plant ornithine aminotransferase by gabaculine and 4-amino-5-hexynoic acid (1993), Phytochemistry, 34, 1231-1234.
[Daune 1988] Daune, G.; Gerhart, F.; Seiler, N. 5-Fluoromethylornithine, an irreversible and specific inhibitor of L-ornithine:2-oxo-acid aminotransferase (1988), Biochem. J., 253, 481-488.
[Matsuzawa 1974] Matsuzawa, T. Characteristics of the inhibition of ornithine-delta-aminotransferase by branched-chain amino acids (1974), J. Biochem., 75, 601-609.
[Marcovic-Housley 1987] Marcovic-Housley, Z.; Kania, M.; Lustig, A.; Vincent, M.G.; Jansonius, J.N.; John, R.A. Quaternary structure of ornithine aminotransferase in solution and preliminary crystallographic data (1987), Eur. J. Biochem., 162, 345-350.
[Boernke 1981] Boernke, W.E.; Stevens, F.J.; Peraino, C. Effects of self-association of ornithine aminotransferase on its physicochemical characteristics (1981), Biochemistry, 20, 115-121.
[Matsuzawa 1982] Matsuzawa, T.; Sugimoto, N.; Sobue, M.; Ishiguro, I. Ornithine oxoacid aminotransferase found in AH 130 ascites hepatoma cells (1982), Biochim. Biophys. Acta, 714, 356-360.
[Williams 1982] Williams, J.A.; Bridge, G.; Fowler, L.J.; John, R.A. The reaction of ornithine aminotransferase with ornithine (1982), Biochem. J., 201, 221-225.
[Rosenthal 1990] Rosenthal, G.A.; Dahlman, D.L. Interaction of L-canaline with ornithine aminotransferase of the tobacco hornworm, Manduca sexta (Sphingidae) (1990), J. Biol. Chem., 265, 868-873.
[Yasuda 1981] Yasuda, M.; Tanizawa, K.; Misono, H.; Toyama, S.; Soda, K. Properties of crystalline L-ornithine: alpha-ketoglutarate delta-aminotransferase from Bacillus sphaericus (1981), J. Bacteriol., 148, 43-50.
[Ohura 1982] Ohura, T.; Kominami, E.; Tada, K.; Katunuma, N. Crystallization and properties of human liver ornithine aminotransferase (1982), J. Biochem., 92, 1785-1792.
[Kalita 1976] Kalita, C.; Kerman, J.D.; Strecker, H.J. Preparation and properties of ornithine-oxo-acid aminotransferase of rat kidney. Comparison with the liver enzyme (1976), Biochim. Biophys. Acta, 429, 780-797.
[Burcham 1988] Burcham, J.M.; Giometti, C.S.; Tollaksen, S.L.; Peraino, C. Comparison of rat and mouse ornithine aminotransferase with respect to molecular properties and regulation of synthesis (1988), Arch. Biochem. Biophys., 262, 501-507.
[Kito 1978] Kito, K.; Sanada, Y.; Katunuma, N. Mode of inhibition of ornithine aminotransferase by L-canaline (1978), J. Biochem., 83, 201-206.
[Cooper 1985] Cooper, A.J.L. Glutamate-ornithine transaminases (1985), Methods Enzymol., 113, 76-79.
[Dekaney 2001] Dekaney, C.M.; Wu, G.; Jaeger, L.A. Ornithine aminotransferase messenger RNA expression and enzymatic activity in fetal porcine intestine (2001), Pediatr. Res., 50, 104-109.
[Gafan 2001] Gafan, C.; Wilson, J.; Berger, L.C.; Berger, B.J. Characterization of the ornithine aminotransferase from Plasmodium falciparum (2001), Mol. Biochem. Parasitol., 118, 1-10.
[Heinanen 1998] Heinanen, K.; Nanto-Salonen, K.; Leino, L.; Pulkki, K.; Heinonen, O.; Valle, D.; Simell, O. Gyrate atrophy of the choroid and retina: lymphocyte ornithine-d-aminotransferase activity in different mutations and carriers (1998), Pediatr. Res., 44, 381-385.
[Jhee 1995] Jhee, K.H.; Yoshimura, T.; Esaki, N.; Yonaha, K.; Soda, K. Thermostable ornithine aminotransferase from Bacillus sp. YM-2: purification and characterization (1995), J. Biochem., 118, 101-108.
[Levillain 2000] Levillain, O.; Diaz, J.J.; Reymond, I.; Soulet, D. Ornithine metabolism along the female mouse nephron: localization of ornithine decarboxylase and ornithine aminotransferase (2000), Pflugers Arch., 440, 761-769.
[Lim 1998] Lim, S.N.; Rho, H.W.; Park, J.W.; Jhee, E.C.; Kim, J.S.; Kim, H.R. A variant of ornithine aminotransferase from mouse small intestine (1998), Exp. Mol. Med., 30, 131-135.
[Madan 2000] Madan, S.; Nainawatee, H.S. Properties of partially purified leaf ornithine aminotransferase of Brassica juncea under salt stress (2000), Acta Physiol. Plant., 22, 444-450.
[Roosens 2002] Roosens, N.H.; Bitar, F.A.; Loenders, K.; Angenon, G.; Jacobs, M. Overexpression of ornithine-delta-aminotransferase increases proline biosynthesis and confers osmotolerance in transgenic plants (2002), Mol. Breed., 9, 73-80.
[Roosens 1998] Roosens, N.H.C.J.; Thu, T.T.; Iskandar, H.M.; Jacobs, M. Isolation of the ornithine-d-aminotransferase cDNA and effect of salt stress on its expression in Arabidopsis thaliana (1998), Plant Physiol., 117, 263-271.
[Roschinger 2000] Roschinger, W.; Endres, W.; Shin, Y.S. Characteristics of L-ornithine: 2-oxoacid aminotransferase and potential prenatal diagnosis of gyrate atrophy of the choroid and retina by first trimester chorionic villus sampling (2000), Clin. Chim. Acta, 296, 91-100.
[Seiler 2000] Seiler, N. Ornithine aminotransferase, a potential target for the treatment of hyperammonemias (2000), Curr. Drug Targets, 1, 119-153.
[Shah 1997] Shah, S.A.; Shen, B.W.; Brunger, A.T. Human ornithine aminotransferase complexed with L-canaline and gabaculine: structural basis for substrate recognition (1997), Structure, 5, 1067-1075.
[Shen 1998] Shen, B.W.; Hennig, M.; Hohenester, E.; Jansonius, J.N.; Schirmer, T. Crystal structure of human recombinant ornithine aminotransferase (1998), J. Mol. Biol., 277, 81-102.
[Storici 1999] Storici, P.; Capitani, G.; Muller, R.; Schirmer, T.; Jansonius, J.N. Crystal structure of human ornithine aminotransferase complexed with the highly specific and potent inhibitor 5-fluoromethylornithine (1999), J. Mol. Biol., 285, 297-309.
[Yang 1999] Yang, C.W.; Kao, C.H. Importance of ornithine-delta-aminotransferase to proline accumulation caused by water stress in detached rice leaves (1999), Plant Growth Regul., 27, 189-192.
[Levillain 2004] Levillain, O.; Hus-Citharel, A.; Garvi, S.; Peyrol, S.; Reymond, I.; Mutin, M.; Morel, F. Ornithine metabolism in male and female rat kidney: mitochondrial expression of ornithine aminotransferase and arginase II (2004), Am. J. Physiol. Renal. Physiol., 286, F727-738.
[Levillain 2005] Levillain, O.; Diaz, J.J.; Blanchard, O.; Dechaud, H. Testosterone down-regulates ornithine aminotransferase gene and up-regulates arginase II and ornithine decarboxylase genes for polyamines synthesis in the murine kidney (2005), Endocrinology, 146, 950-959.
[Wu 2005] Wu, L.; Fan, Z.; Guo, L.; Li, Y.; Chen, Z.L.; Qu, L.J. Over-expression of the bacterial nhaA gene in rice enhances salt and drought tolerance (2005), Plant Sci., 168, 297-302.
[Ohkubo 2005] Ohkubo, Y.; Ueta, A.; Ito, T.; Sumi, S.; Yamada, M.; Ozawa, K.; Togari, H. Vitamin B6-responsive ornithine aminotransferase deficiency with a novel mutation G237D (2005), Tohoku J. Exp. Med., 205, 335-342.
[Levillain 2007] Levillain, O.; Ventura, G.; Dechaud, H.; Hobeika, M.; Meseguer, A.; Moinard, C.; Cynober, L. Sex-differential expression of ornithine aminotransferase in the mouse kidney (2007), Am. J. Physiol. Renal Physiol., 292, F1016-F1027.
[Markova 2005] Markova, M.; Peneff, C.; Hewlins, M.J.; Schirmer, T.; John, R.A. Determinants of substrate specificity in omega-aminotransferases (2005), J. Biol. Chem., 280, 36409-36416.
[Wang 2007] Wang, G.; Shang, L.; Burgett, A.W.; Harran, P.G.; Wang, X. Diazonamide toxins reveal an unexpected function for ornithine delta-amino transferase in mitotic cell division (2007), Proc. Natl. Acad. Sci. USA, 104, 2068-2073.
[Funck 2008] Funck, D.; Stadelhofer, B.; Koch, W. Ornithine-delta-aminotransferase is essential for arginine catabolism but not for proline biosynthesis (2008), BMC Plant Biol., 8, 40.
[Ventura 2009] Ventura, G.; De Bandt, J.P.; Segaud, F.; Perret, C.; Robic, D.; Levillain, O.; Le Plenier, S.; Godard, C.; Cynober, L.; Moinard, C. Overexpression of ornithine aminotransferase: consequences on amino acid homeostasis (2009), Br. J. Nutr., 101, 843-851.
[Sekhar 2007] Sekhar, P.N.; Amrutha, R.N.; Sangam, S.; Verma, D.P.; Kishor, P.B. Biochemical characterization, homology modeling and docking studies of ornithine delta-aminotransferase - an important enzyme in proline biosynthesis of plants (2007), J. Mol. Graph. Model., 26, 709-719.
[Dekaney 2008] Dekaney, C.M.; Wu, G.; Yin, Y.L.; Jaeger, L.A. Regulation of ornithine aminotransferase gene expression and activity by all-transretinoic acid in Caco-2 intestinal epithelial cells (2008), J. Nutr. Biochem., 19, 674-681.
[Wagemaker 2007] Wagemaker, M.J.; Eastwood, D.C.; Welagen, J.; van der Drift, C.; Jetten, M.S.; Burton, K.; Van Griensven, L.J.; Op den Camp, H.J. The role of ornithine aminotransferase in fruiting body formation of the mushroom Agaricus bisporus (2007), Mycol. Res., 111, 909-918.
[Canas 2008] Canas, R.A.; Villalobos, D.P.; Diaz-Moreno, S.M.; Canovas, F.M.; Canton, F.R. Molecular and functional analyses support a role of Ornithine-delta-aminotransferase in the provision of glutamate for glutamine biosynthesis during pine germination (2008), Plant Physiol., 148, 77-88.
[Ravikumar 2008] Ravikumar, H.; Devaraju, K.; Shetty, K. Effect of pH on spectral characteristics of P5C-ninhydrin derivative: Application in the assay of ornithine amino transferase activity from tissue lysate (2008), Indian J. Clin. Biochem., 23, 117-122.
[Ravi Kumar 2009] Ravi Kumar, H.; Ananda, S.; Devaraju, K.; Prakash, B.; Sampath Kumar, S.; Suresh Babu, S.; Ramachandraswamy, N.; Puttaraju, H. A sensitive assay for ornithine amino transferase in rat brain mitochondria by ninhydrin method (2009), Indian J. Clin. Biochem., 24, 275-279.
[Fonknechten 2009] Fonknechten, N.; Perret, A.; Perchat, N.; Tricot, S.; Lechaplais, C.; Vallenet, D.; Vergne, C.; Zaparucha, A.; Le Paslier, D.; Weissenbach, J.; Salanoubat, M. A conserved gene cluster rules anaerobic oxidative degradation of L-ornithine (2009), J. Bacteriol., 191, 3162-3167.
[Stranska 2008] Stranska, J.; Kopecny, D.; Tylichova, M.; Snegaroff, J.; Sebela, M. Ornithine delta-aminotransferase: An enzyme implicated in salt tolerance in higher plants (2008), Plant Signal. Behav., 3, 929-935.
[Ventura 2010] Ventura, G.; Moinard, C.; Segaud, F.; Le Plenier, S.; Cynober, L.; De Bandt, J.P. Adaptative response of nitrogen metabolism in early endotoxemia: role of ornithine aminotransferase (2010), Amino Acids, 39, 1417-1426.
[Stranska 2010] Stranska, J.; Tylichova, M.; Kopecny, D.; Snegaroff, J.; Sebela, M. Biochemical characterization of pea ornithine-delta-aminotransferase: substrate specificity and inhibition by di- and polyamines (2010), Biochimie, 92, 940-948.
[Jortzik 2010] Jortzik, E.; Fritz-Wolf, K.; Sturm, N.; Hipp, M.; Rahlfs, S.; Becker, K. Redox regulation of Plasmodium falciparum ornithine delta-aminotransferase (2010), J. Mol. Biol., 402, 445-459.
[da Rocha 2012] da Rocha, I.M.; Vitorello, V.A.; Silva, J.S.; Ferreira-Silva, S.L.; Viegas, R.A.; Silva, E.N.; Silveira, J.A. Exogenous ornithine is an effective precursor and the ?-ornithine amino transferase pathway contributes to proline accumulation under high N recycling in salt-stressed cashew leaves (2012), J. Plant Physiol., 169, 41-49.
[Senthil-Kumar 2012] Senthil-Kumar, M.; Mysore, K.S. Ornithine-delta-aminotransferase and proline dehydrogenase genes play a role in non-host disease resistance by regulating pyrroline-5-carboxylate metabolism-induced hypersensitive response (2012), Plant Cell Environ., 35, 1329-1343.
[Juncosa 2013] Juncosa, J.I.; Lee, H.; Silverman, R.B. Two continuous coupled assays for ornithine-delta-aminotransferase (2013), Anal. Biochem., 440, 145-149.
[da Silva 2013] da Silva, R.; Levillain, O.; Brosnan, J.T.; Araneda, S.; Brosnan, M.E. The effect of portacaval anastomosis on the expression of glutamine synthetase and ornithine aminotransferase in perivenous hepatocytes (2013), Can. J. Physiol. Pharmacol., 91, 362-368.
[Peng 2015] Peng, Y.; Cooper, S.K.; Li, Y.; Mei, J.M.; Qiu, S.; Borchert, G.L.; Donald, S.P.; Kung, H.F.; Phang, J.M. Ornithine-delta-aminotransferase inhibits neurogenesis during Xenopus embryonic development (2015), Invest. Ophthalmol. Vis. Sci., 56, 2486-2497.
[Hampel 2015] Hampel, A.; Huber, C.; Geffers, R.; Spona-Friedl, M.; Eisenreich, W.; Bange, F.C. Mycobacterium tuberculosis is a natural ornithine aminotransferase (rocD) mutant and depends on Rv2323c for growth on arginine (2015), PLoS ONE, 10, e0136914.
[Hao 2016] Hao, N.; Mu, J.; Hu, N.; Xu, S.; Shen, P.; Yan, M.; Li, Y.; Xu, L. Implication of ornithine acetyltransferase activity on L-ornithine production in Corynebacterium glutamicum (2016), Biotechnol. Appl. Biochem., 63, 15-21 .
[Astegno 2017] Astegno, A.; Maresi, E.; Bertoldi, M.; La Verde, V.; Paiardini, A.; Dominici, P. Unique substrate specificity of ornithine aminotransferase from Toxoplasma gondii (2017), Biochem. J., 474, 939-955 .
[Ginguay 2017] Ginguay, A.; Cynober, L.; Curis, E.; Nicolis, I. Ornithine aminotransferase, an important glutamate-metabolizing enzyme at the crossroads of multiple metabolic pathways (2017), Biology, 6, 18 .
[Anwar 2020] Anwar, A.; She, M.; Wang, K.; Ye, X. Cloning and molecular characterization of Triticum aestivum ornithine amino transferase (TaOAT) encoding genes (2020), BMC Plant Biol., 20, 187 .
[Montioli 2019] Montioli, R.; Paiardini, A.; Giardina, G.; Zanzoni, S.; Cutruzzola, F.; Cellini, B.; Borri Voltattorni, C. R180T variant of delta-ornithine aminotransferase associated with gyrate atrophy biochemical, computational, X-ray and NMR studies provide insight into its catalytic features (2019), FEBS J., 286, 2787-2798 .
[Zhu 2020] Zhu, W.; Doubleday, P.F.; Catlin, D.S.; Weerawarna, P.M.; Butrin, A.; Shen, S.; Wawrzak, Z.; Kelleher, N.L.; Liu, D.; Silverman, R.B. A remarkable difference that one fluorine atom confers on the mechanisms of inactivation of human ornithine aminotransferase by two cyclohexene analogues of gamma-aminobutyric Acid (2020), J. Am. Chem. Soc., 142, 4892-4903 .
[Liu 2019] Liu, Y.; Wu, L.; Li, K.; Liu, F.; Wang, L.; Zhang, D.; Zhou, J.; Ma, X.; Wang, S.; Yang, S. Ornithine aminotransferase promoted the proliferation and metastasis of non-small cell lung cancer via upregulation of miR-21 (2019), J. Cell. Physiol., 234, 12828-12838 .
[Montioli 2017] Montioli, R.; Zamparelli, C.; Borri Voltattorni, C.; Cellini, B. Oligomeric state and thermal stability of apo- and holo-human ornithine delta-aminotransferase (2017), Protein J., 36, 174-185 .